# Lipoamide
KEGG compound C00248
Also called: Thioctic acid amide

## Properties
* Formula: C8H15NOS2
* Exact mass: 205.0595
* Mol weight: 205.35

## Reactions
* Dihydrolipoamide + NAD+ <=> Lipoamide + NADH + H+ (R01698, EC 1.8.1.4)

## Classification
* Lipids > FA  Fatty acyls > FA08 Fatty amides > FA0801 Primary amides

## Comment
* Same as: D00048

## Cross-references
* CAS: 940-69-2
* PubChem: 3547
* LIPIDMAPS: LMFA08010006
* NIKKAJI: J25.390A
